CPC
Type: complex
Organism: Homo sapiens
Identifier: SIGNOR-C554
Members: BIRC5, CDCA8, AURKB, INCENP

Curated causal relations that act on it:
1. H3C1 (Histone H3.1) up-regulates the quantity of CPC (complex) by binding.
  Evidence (PMID 24413556; Homo sapiens, HeLa cell): Histone modifications coordinate the chromatin localization of key regulatory factors in mitosis. For example, mitotic phosphorylation of Histone H3 threonine-3 (H3T3ph) by Haspin creates a binding site for the chromosomal passenger complex (CPC).
2. AURKB (Aurora kinase B) is a component of CPC (complex).
  Evidence (PMID 23175282; Homo sapiens): It is now known that the chromosomal passenger complex (CPC) is composed of four subunits: the enzymatic component Aurora B and the three regulatory and targeting components INCENP, Survivin and Borealin (also known as Dasra)5–7 (Figure 1A).
3. BIRC5 (Baculoviral IAP repeat-containing protein 5) is a component of CPC (complex).
  Evidence (PMID 23175282; Homo sapiens): It is now known that the chromosomal passenger complex (CPC) is composed of four subunits: the enzymatic component Aurora B and the three regulatory and targeting components INCENP, Survivin and Borealin (also known as Dasra)5–7 (Figure 1A).
4. CDCA8 (Borealin) is a component of CPC (complex).
  Evidence (PMID 23175282; Homo sapiens): It is now known that the chromosomal passenger complex (CPC) is composed of four subunits: the enzymatic component Aurora B and the three regulatory and targeting components INCENP, Survivin and Borealin (also known as Dasra)5–7 (Figure 1A).
5. INCENP (Inner centromere protein) is a component of CPC (complex).
  Evidence (PMID 23175282; Homo sapiens): It is now known that the chromosomal passenger complex (CPC) is composed of four subunits: the enzymatic component Aurora B and the three regulatory and targeting components INCENP, Survivin and Borealin (also known as Dasra)5–7 (Figure 1A).